Organism: Homo sapiens

Receptors in cell-cell communication lists:
AR (Androgen receptor): listed by MetaLinksDB; metabolite binding; score 393
ESR1 (Estrogen receptor): listed by MetaLinksDB; metabolite binding; score 393
ESR2 (Estrogen receptor beta): listed by MetaLinksDB; metabolite binding; score 957
ESRRA (Steroid hormone receptor ERR1): listed by MetaLinksDB; metabolite binding; score 393
ESRRB (Steroid hormone receptor ERR2): listed by MetaLinksDB; metabolite binding; score 393
ESRRG (Estrogen-related receptor gamma): listed by MetaLinksDB; metabolite binding; score 393
NR0B1 (Nuclear receptor subfamily 0 group B member 1): listed by MetaLinksDB; metabolite binding; score 393
NR0B2 (Nuclear receptor subfamily 0 group B member 2): listed by MetaLinksDB; metabolite binding; score 393
NR1H2 (Oxysterols receptor LXR-beta): listed by MetaLinksDB; metabolite binding; score 393
NR1H3 (Oxysterols receptor LXR-alpha): listed by MetaLinksDB; metabolite binding; score 393
NR1H4 (Bile acid receptor): listed by MetaLinksDB; metabolite binding; score 393
NR1I2 (Nuclear receptor subfamily 1 group I member 2): listed by MetaLinksDB; metabolite binding; score 393
NR1I3 (Nuclear receptor subfamily 1 group I member 3): listed by MetaLinksDB; metabolite binding; score 393
NR2C1 (Nuclear receptor subfamily 2 group C member 1): listed by MetaLinksDB; metabolite binding; score 393
NR2C2 (Nuclear receptor subfamily 2 group C member 2): listed by MetaLinksDB; metabolite binding; score 393
NR2E1 (Nuclear receptor subfamily 2 group E member 1): listed by MetaLinksDB; metabolite binding; score 393
NR2F1 (COUP transcription factor 1): listed by MetaLinksDB; metabolite binding; score 393
NR2F2 (COUP transcription factor 2): listed by MetaLinksDB; metabolite binding; score 393
NR2F6 (Nuclear receptor subfamily 2 group F member 6): listed by MetaLinksDB; metabolite binding; score 393
NR3C1 (Glucocorticoid receptor): listed by MetaLinksDB; metabolite binding; score 393
NR3C2 (Mineralocorticoid receptor): listed by MetaLinksDB; metabolite binding; score 393
NR6A1 (Nuclear receptor subfamily 6 group A member 1): listed by MetaLinksDB; metabolite binding; score 393
PGR (Progesterone receptor): listed by MetaLinksDB; metabolite binding; score 393
PPARD (Peroxisome proliferator-activated receptor delta): listed by MetaLinksDB; metabolite binding; score 393
PPARG (Peroxisome proliferator-activated receptor gamma): listed by MetaLinksDB; metabolite binding; score 393
RARA (Retinoic acid receptor alpha): listed by MetaLinksDB; metabolite binding; score 393
RARB (Retinoic acid receptor beta): listed by MetaLinksDB; metabolite binding; score 393
RARG (Retinoic acid receptor gamma): listed by MetaLinksDB; metabolite binding; score 393
RXRA (Retinoic acid receptor RXR-alpha): listed by MetaLinksDB; metabolite binding; score 393
RXRB (Retinoic acid receptor RXR-beta): listed by MetaLinksDB; metabolite binding; score 393
RXRG (Retinoic acid receptor RXR-gamma): listed by MetaLinksDB; metabolite binding; score 393
THRA (Thyroid hormone receptor alpha): listed by MetaLinksDB; metabolite binding; score 393
THRB (Thyroid hormone receptor beta): listed by MetaLinksDB; metabolite binding; score 393
VDR (Vitamin D3 receptor): listed by MetaLinksDB; metabolite binding; score 393

Ligand: 17-Epiestriol